Pathway: chorismate biosynthesis
Organism: Dehalococcoides mccartyi (strain ATCC BAA-2266 / KCTC 15142 / 195) (Dehalococcoides ethenogenes (strain 195))

Class: Metabolic intermediate biosynthesis

Sub-pathway: chorismate from D-erythrose 4-phosphate and phosphoenolpyruvate
Step 2 of 7: 3-dehydroquinate synthase, gene aroB (DET0467), UniProt Q3Z988, EC 4.2.3.4
  7-phospho-2-dehydro-3-deoxy-D-arabino-heptonate = 3-dehydroquinate + phosphate [RHEA:21968]
  Cofactors: Co(2+), Zn(2+), NAD(+)
  Location: Cytoplasm
  Function: Catalyzes the conversion of 3-deoxy-D-arabino-heptulosonate 7-phosphate (DAHP) to dehydroquinate (DHQ).
  Evidence for the pathway: by sequence model
Step 3 of 7: 3-dehydroquinate dehydratase, gene aroD (DET0466), UniProt Q3Z989, EC 4.2.1.10
  3-dehydroquinate = 3-dehydroshikimate + H2O [RHEA:21096]
  Evidence for the pathway: by sequence model
Step 4 of 7: Shikimate dehydrogenase (NADP(+)), gene aroE (DET0465), UniProt Q3Z990, EC 1.1.1.25
  shikimate + NADP(+) = 3-dehydroshikimate + NADPH + H(+) [RHEA:17737]
  Function: Involved in the biosynthesis of the chorismate, which leads to the biosynthesis of aromatic amino acids. Catalyzes the reversible NADPH linked reduction of 3-dehydroshikimate (DHSA) to yield shikimate (SA).
  Evidence for the pathway: by sequence model
Step 5 of 7: Shikimate kinase, gene aroK (DET0464), UniProt Q3Z991, EC 2.7.1.71
  shikimate + ATP = 3-phosphoshikimate + ADP + H(+) [RHEA:13121]
  Cofactors: Mg(2+)
  Location: Cytoplasm
  Function: Catalyzes the specific phosphorylation of the 3-hydroxyl group of shikimic acid using ATP as a cosubstrate.
  Evidence for the pathway: by sequence model
Step 6 of 7: 3-phosphoshikimate 1-carboxyvinyltransferase, gene aroA (DET0463), UniProt Q3Z992, EC 2.5.1.19
  3-phosphoshikimate + phosphoenolpyruvate => 5-O-(1-carboxyvinyl)-3-phosphoshikimate + phosphate [RHEA:21256]
  Location: Cytoplasm
  Function: Catalyzes the transfer of the enolpyruvyl moiety of phosphoenolpyruvate (PEP) to the 5-hydroxyl of shikimate-3-phosphate (S3P) to produce enolpyruvyl shikimate-3-phosphate and inorganic phosphate.
  Evidence for the pathway: by sequence model
Step 7 of 7: Chorismate synthase, gene aroC (DET0462), UniProt Q3Z993, EC 4.2.3.5
  5-O-(1-carboxyvinyl)-3-phosphoshikimate = chorismate + phosphate [RHEA:21020]
  Cofactors: FMNH2
  Function: Catalyzes the anti-1,4-elimination of the C-3 phosphate and the C-6 proR hydrogen from 5-enolpyruvylshikimate-3-phosphate (EPSP) to yield chorismate, which is the branch point compound that serves as the starting substrate for the three terminal pathways of aromatic amino acid biosynthesis. This reaction introduces a second double bond into the aromatic ring system.
  Evidence for the pathway: by sequence model
